Organism: Mus musculus
Source: miRTarBase
Content: experimentally tested microRNA to target interactions; genes are those of the organism named

Weak evidence from HITS-CLIP, PMID 19536157 (3):
Prrg3 Pak6 Lzts3

Weak evidence from HITS-CLIP, PMID 21258322 (13):
Uevld, Dusp3, Itga4, Akap5, Ctla2a, Mcmdc2, Nars2, Csf1, Zfp933, Vmn1r58, Eif2ak2, Neu3, Phf14

Weak evidence from HITS-CLIP, PMID 23142080 (3):
- Aph1b (aph1 homolog B, gamma secretase subunit)
- Rc3h1 (RING CCCH (C3H) domains 1)
- Zfp263 (zinc finger protein 263)

Weak evidence from HITS-CLIP, PMID 23597149 (1):
Nab1

Weak evidence from HITS-CLIP, PMID 25083871 (9):
- Arid4a (AT-rich interaction domain 4A)
- Dcp2 (decapping mRNA 2)
- Glt28d2 (glycosyltransferase 28 domain containing 2)
- Hnrnpd (heterogeneous nuclear ribonucleoprotein D)
- Mob3c (MOB kinase activator 3C)
- Osbp (oxysterol binding protein)
- Steap2 (six transmembrane epithelial antigen of prostate 2)
- Ung (uracil DNA glycosylase)
- Zfp568 (zinc finger protein 568)

microRNA: mmu-miR-3108-5p
